# Alpha-1,6-mannosylglycoprotein 6-beta-N-acetylglucosaminyltransferase B (gene MGAT5B, UniProt Q3V5L5, HMDBP11828, locus 17q25.2); also called Alpha-mannoside beta-1,6-N-acetylglucosaminyltransferase B, GlcNAc-T Vb, Mannoside acetylglucosaminyltransferase 5B, N-acetylglucosaminyl-transferase Vb, N-acetylglucosaminyltransferase IX, GNT-Vb, hGnTVb, GNT-IX

Organism: Homo sapiens
EC: 2.4.1.-, 2.4.1.155
Specific function: Glycosyltransferase that acts on alpha-linked mannose of N-glycans and O-mannosyl glycans. Catalyzes the transfer of N-acetylglucosamine (GlcNAc) to the beta 1-6 linkage of the mannose residue of GlcNAcbeta1,2-Manalpha on both the alpha1,3- and alpha1,6-linked mannose arms in the core structure of N-glycan. Also acts on the GlcNAcbeta1,2-Manalpha1-Ser/Thr moiety, forming a 2,6-branched structure in brain O-mannosyl glycan. Plays an active role in modulating integrin and laminin-dependent adhesion and migration of neuronal cells via its activity in the O-mannosyl glycan pathway.

## Reactions
Uridine diphosphate-N-acetylglucosamine + 6-(2-(N-acetyl-beta-D-glucosaminyl)-alpha-D-mannosyl)-beta-D-mannosyl-R = Uridine 5'-diphosphate + 6-(2,6-bis(N-acetyl-beta-D-glucosaminyl)-alpha-D-mannosyl)-beta-D-mannosyl-R (experimental data)
UDP-N-acetyl-D-glucosamine+ = UDP+ (experimental data; R05991)
UDP-N-acetyl-D-glucosamine+ = UDP+ (experimental data; R07621)
UDP-N-acetyl-D-glucosamine+ = UDP+ (experimental data; R07622)
UDP-N-acetyl-D-glucosamine+ = UDP+ (experimental data; R07623)
UDP-N-acetyl-D-glucosamine+ = UDP+ (experimental data; R07624)
UDP-N-acetyl-D-glucosamine+ = UDP+ (experimental data; R07625)

## Associated metabolites
Uridine diphosphate-N-acetylglucosamine; Uridine 5'-diphosphate

## Pathways
N-Glycan biosynthesis (map00510); Other types of O-glycan biosynthesis (map00514); protein glycosylation

## Gene Ontology
Biological process: protein N-linked glycosylation
Cellular component: Golgi membrane; integral to membrane
Molecular function: metal ion binding; alpha-1,6-mannosylglycoprotein 6-beta-N-acetylglucosaminyltransferase activity